# BRADYKININ signalling
Organism: Mus musculus
Source: CellChatDB v2

Ligand -> receptor pairs (+ joins subunits):
Kng1 -> Bdkrb1 (secreted signaling; KEGG: mmu04080)
Kng1 -> Bdkrb2 (secreted signaling; KEGG: mmu04080)
Kng2 -> Bdkrb1 (secreted signaling; KEGG: mmu04080)
Kng2 -> Bdkrb2 (secreted signaling; KEGG: mmu04080)

Ligand-side genes: Kng1 (Kininogen-1); Kng2
Receptor genes: Bdkrb1 (B1 bradykinin receptor); Bdkrb2 (B2 bradykinin receptor)